Scott2024 - Genome-scale metabolic model of Clostridium luticellarii (BioModels MODEL2411260001): Glycolysis / Gluconeogenesis
Organism: Clostridium luticellarii
8 reactions and 8 genes.
The model assigns no subsystems; reactions are grouped by the KEGG pathway of their KEGG reaction, so a group may be only a fragment of its pathway.

- D-Glycerate 2-phosphate <=> H2O + Phosphoenolpyruvate in the cytosol. Enolase (EC 4.2.1.11), encoded by eno [PRR84693.1].
- ADP + H+ + Phosphoenolpyruvate => ATP + Pyruvate in the cytosol. Pyruvate kinase (EC 2.7.1.40), encoded by CLJU_RS01595 [PRR86332.1].
- D-Glycerate 2-phosphate <=> 3-Phospho-D-glycerate in the cytosol. Phosphoglycerate mutase (EC 5.4.2.1, 5.4.2.11, 5.4.2.12), encoded by CLJU_RS19260 [PRR84694.1].
- 3-Phospho-D-glycerate + ATP <=> 3-Phospho-D-glyceroyl phosphate + ADP in the cytosol. Phosphoglycerate kinase (EC 2.7.2.3), encoded by PRR84696.1.
- Glyceraldehyde 3-phosphate + NAD+ + Phosphate <=> 3-Phospho-D-glyceroyl phosphate + H+ + NADH in the cytosol. Glyceraldehyde-3-phosphate dehydrogenase (EC 1.2.1.12, 1.2.1.59), encoded by CLJU_RS19275 [PRR84697.1] or CLJU_RS06580 [PRR83091.1].
- Dihydroxyacetone phosphate <=> Glyceraldehyde 3-phosphate in the cytosol. Triose-phosphate isomerase (EC 5.3.1.1), encoded by CLJU_RS19265 [PRR84695.1].
- ATP + Oxaloacetate => ADP + CO2 + Phosphoenolpyruvate in the cytosol. Phosphoenolpyruvate carboxykinase (EC 4.1.1.49), encoded by PRR86242.1.
- Ethanol + NAD+ => Acetaldehyde + H+ + NADH in the cytosol. Alcohol dehydrogenase (ethanol) (EC 1.1.1.71, 1.1.1.1), no gene assigned. Closed in the default model.